Caspase Mediated Cleavage, IAP Binding and Ubiquitination: Linking Three Mechanisms Crucial for Drosophila NFKB Signaling
Caspase Mediated Cleavage, IAP Binding and Ubiquitination: Linking Three Mechanisms Crucial for Drosophila NF-κB Signaling. Nicholas Paquette, et al. Mol Cell. ;37(2):172. PMC2819219, Figure 7

DAP-type PGN binding causes multimerization or clustering of PGRP receptors. This likely recruits the adapter proteins IMD, FADD and the caspase DREDD. Once in proximity, DREDD cleaves IMD, generating an exposed neo-N-terminal A31 residue. This neo-N-terminus then binds the E3 ligase DIAP2 via its BIR2/3 domains. In conjuction with the E2-ubiquitin conjugating enzymes UEV1a, Bendless (Ubc13) and Effete (Ubc5), IMD (and to a lesser degree DIAP2) are then K63-polyubiquitinated. These polyubiquitin chains then induce the activation of downstream kinases ultimately leading to the phosphorylation and activation of Relish and induction of downstream targets, like the AMP genes.

Candidate Homo sapiens genes, from OCR of the figure and alias matching: DAP, TAB2, FADD
